Relations of Homo sapiens CD164L2 in Comparative Toxicogenomics Database, through Pathway Commons
This database curates links between chemicals and genes. Its gene-to-gene pairs are inferred by rule, often only because both genes are linked to the same chemical, so the cited papers may not show a direct effect.

CD164L2 is affected by 5-aza-2'-deoxycytidine [PMID 23300844]; CGP 52608 [PMID 28238834]; benzo[a]pyrene [PMID 27901495]; valproic acid [PMID 29154799].
CD164L2 is in a complex with RORA.